pathway: Biosynthesis of vancomycin group antibiotics

ModelSEED model template for microbial. Each reaction is followed by the functional roles that bring it into a model.

O2 + 3,5-Dihydroxyphenylacetyl-CoA <=> CoA + H+ + 3,5-Dihydroxyphenylglyoxylate (rxn04473; conditional)
Pyridoxamine phosphate + 3,5-Dihydroxyphenylglyoxylate <=> Pyridoxal phosphate + 3,5-Dihydroxy-phenylglycine (rxn04483; conditional)
Pyridoxamine phosphate + dTDP 1-ester with (6R)-5,6-dihydro-4-hydroxy-6-methyl-5-oxo-2H-pyran <=> Pyridoxal phosphate + dTDP-3-amino-2,3,6-trideoxy-D-threo-hexopyranos-4-ulose (rxn04480; gapfilling)
S-Adenosyl-L-methionine + dTDP-3-amino-2,3,6-trideoxy-D-threo-hexopyranos-4-ulose <=> S-Adenosyl-homocysteine + H+ + dTDP-3-amino-2,3,6-trideoxy-C-methyl-D-erythro-hexopyranos-4-ulose (rxn04476; gapfilling)
dTDP-3-amino-2,3,6-trideoxy-C-methyl-D-erythro-hexopyranos-4-ulose <=> dTDP-L-4-oxovancosamine (rxn04477; gapfilling)
NADPH + H+ + dTDP-L-4-oxovancosamine <=> NADP + dTDP-L-epivancosamine (rxn04478; gapfilling)
L-Tyrosine + 4-Hydroxybenzoylformate <=> p-hydroxyphenylpyruvate + L-4-Hydroxyphenylglycine (rxn04475; conditional)
O2 + p-hydroxyphenylpyruvate <=> CO2 + (S)-4-Hydroxymandelate (rxn11674; conditional)
  requires: 4-hydroxymandelate synthase (EC 1.13.11.46)
FMN + (S)-4-Hydroxymandelate <=> FMNH2 + 4-Hydroxybenzoylformate (rxn04482; conditional)